L-valine biosynthesis in Rhodopirellula baltica (strain DSM 10527 / NCIMB 13988 / SH1)

Class: Amino-acid biosynthesis

Sub-pathway: L-valine from pyruvate
Step 2 of 4: Ketol-acid reductoisomerase (NADP(+)), gene ilvC (RB9869), UniProt Q7UKY0, EC 1.1.1.86
  (2R)-2,3-dihydroxy-3-methylbutanoate + NADP(+) = (2S)-2-acetolactate + NADPH + H(+) [RHEA:22068]
  (2R,3R)-2,3-dihydroxy-3-methylpentanoate + NADP(+) = (S)-2-ethyl-2-hydroxy-3-oxobutanoate + NADPH + H(+) [RHEA:13493]
  Cofactors: Mg(2+)
  Function: Involved in the biosynthesis of branched-chain amino acids (BCAA). Catalyzes an alkyl-migration followed by a ketol-acid reduction of (S)-2-acetolactate (S2AL) to yield (R)-2,3-dihydroxy-isovalerate. In the isomerase reaction, S2AL is rearranged via a Mg-dependent methyl migration to produce 3-hydroxy-3-methyl-2-ketobutyrate (HMKB). In the reductase reaction, this 2-ketoacid undergoes a metal-dependent reduction by NADPH to yield (R)-2,3-dihydroxy-isovalerate.
  Evidence for the pathway: by sequence model
Step 3 of 4: Dihydroxy-acid dehydratase, gene ilvD (RB12087), UniProt Q7UJ69, EC 4.2.1.9
  (2R)-2,3-dihydroxy-3-methylbutanoate => 3-methyl-2-oxobutanoate + H2O [RHEA:24809]
  (2R,3R)-2,3-dihydroxy-3-methylpentanoate => (S)-3-methyl-2-oxopentanoate + H2O [RHEA:27694]
  Cofactors: [2Fe-2S] cluster, Mg(2+)
  Evidence for the pathway: by sequence model
